Organism: Homo sapiens
Assembly: Heterodimer

Components:
1. CAPNS1 (Calpain small subunit 1, UniProt P04632), 1 copy
2. CAPN1 (Calpain-1 catalytic subunit, UniProt P07384), 1 copy

Ligands: Calcium ion (Ca2+, CHEBI:29108)
Antagonists: Calpastatin (CAST, P20810)
Disease: Muscular dystrophy [MONDO:0020121]: Muscular dystrophy (MD) refers to a group of more than 30 genetic diseases characterized by progressive weakness and degeneration of the skeletal muscles that control movement.; Cataract [MONDO:0005129]: Partial or complete opacity of the crystalline lens of one or both eyes that decreases visual acuity and eventually results in blindness. Some cataracts appear in infancy or in childhood, but most develop in older individuals.; Alzheimer's disease [MONDO:0004975]: A progressive, neurodegenerative disease characterized by loss of function and death of nerve cells in several areas of the brain leading to loss of cognitive function such as memory and language.; Parkinson's disease [MONDO:0005180]: A progressive degenerative disorder of the central nervous system characterized by loss of dopamine producing neurons in the substantia nigra and the presence of Lewy bodies in the substantia nigra and locus coeruleus. Signs and symptoms include tremor which is most pronounced during rest, muscle rigidity, slowing of the voluntary movements, a tendency to fall back, and a mask-like facial expression.; Rheumatoid arthritis [EFO:0000685]: A chronic, systemic autoimmune disorder characterized by inflammation in the synovial membranes and articular surfaces. It manifests primarily as a symmetric, erosive polyarthritis that spares the axial skeleton and is typically associated with the presence in the serum of rheumatoid factor.; Ischemia reperfusion injury [EFO:0002687]: Adverse functional, metabolic, or structural changes in ischemic tissues resulting from the restoration of blood flow to the tissue (reperfusion), including swelling; hemorrhage; necrosis; and damage from free radicals. The most common instance is myocardial reperfusion injury.; In general, under disease/damaged conditions, such as muscular dystrophy, cardiomyopathy, traumatic ischemia, or lissencephaly, the over-activation of conventional calpains (probably due to compromised intracellular Ca2+ homeostasis) has been identified as an exacerbating factor.; Autosomal recessive spastic paraplegia type 76 [EFO:0009019]: Spastic paraplegia-76 is an autosomal recessive neurologic disorder characterized by young-adult onset of slowly progressive spasticity of the lower limbs resulting in gait difficulties. Most affected individuals have upper limb involvement and additional features such as foot deformities and dysarthria. Cognition is unaffected.
EC: 3.4.22.52
ChEMBL targets: CHEMBL2111357
hu.MAP: huMAP3_03767.1
Evidence: biological system reconstruction evidence based on paralogy evidence used in manual assertion (ECO:0005546)
References: PMID 16411745, PMID 10639123, PMID 22711986, PMID 9271093, PMID 21849499, PMID 21864727

Complex: mu-Calpain complex
Complex Portal accession: CPX-4302
Also called: CAPN1/S1 complex; Conventional Calpain complex; CAPN1/CAPNS1 complex; Calpain-1 complex

A calcium-dependent protease complex that processes the substrate by limited proteolysis rather than degrading it. In some cases the proteolytic action activates the substrate, for example, it cleaves CDK5R1/p35 (Q15078) into its p25 form that is associated with Alzheimer's disease. Involved in cytoskeletal remodeling, signal transduction and implicated in cell cycle regulation and apoptosis. Finely-balanced calpain homeostasis is required as both over and under-activation causes disease. Calpain complexes recognise their substrates based on a short peptide sequence. Inhibited by the intrinsically-unstructured calpastatin (P20810) by its tight binding to the calpain catalytic subunit.

Properties: Calpain (CAPN1/muCL) and its small regulatory subunit (CAPNS1/30K) bind via their respective 5th (of 5) EF-hand motifs. The N-terminus of CAPNS1 contains hydrophobic Gly-clusters, the Gly-rich domain. The catalytically-active cleft is rather deep and narrow which might explains calpain's preference for digesting inter-domain unstructured regions. It is formed by the two calpain protease core domains, PC1 and PC2, containing one Ca2+-binding sites per core. Calcium binding to several domains of both subunits releases the steric hindrance by allowing PC1 and PC2 to move closer to each other while the secondary structures remain essentially unchanged and may result in the dissociation of the small regulatory subunit from the catalytic subunits. Most other members of the calpain family of proteins do not require a regulatory subunit and are activated directly by calcium binding.

Gene Ontology: calpain complex (GO:0110158); calcium ion binding (GO:0005509); calcium-dependent cysteine-type endopeptidase activity (GO:0004198); proteolysis (GO:0006508)